Possible Homo sapiens genes, matched automatically to the figure's text: KIT, NRAS, BAX

Caption: Oncogenesis signaling of malignant melanoma and possible roles of omega-3 PUFAs. BRAF plays a role in MAPK pathway activation, which regulates the development of tumor cells, such as apoptosis, cell growth, and proliferation. NRAS mutations are related to the regulation of PI3K. Ultraviolet light exposure dysregulates p53 expression, leading to the suppression of tumor cell apoptosis.
Paper: The Influences of Omega-3 Polyunsaturated Fatty Acids on the Development of Skin Cancers. Yoko Minokawa, et al. Diagnostics (Basel). 2021 Nov;11(11):2149. PMC8620049, F1
Pathway figure: Influences of Omega-3 Polyunsaturated Fatty Acids on the Development of Skin Cancers
